TRIM44: innate immunity interactions
Curated in InnateDB. Organism: Homo sapiens.

- TRIM44 interacts with IRF1 (physical association; TRIM44 dna). chromatin immunoprecipitation assay, B cell, plasmacytoma cell line, PMID 20421211
- TRIM44 interacts with PRDM1 (physical association; TRIM44 dna). chromatin immunoprecipitation assay, B cell, plasmacytoma cell line, PMID 20421211